Caption: Hypothetical mechanisms for LINGO-1 induced cerebellum Purkinje cell degeneration in ET. LINGO-1 might contribute to Purkinje cell degeneration in the cerebellum via regulation of the activity of the NgR1–p75 signaling pathway and EGFR–PI3K–Akt signaling pathway:.
Paper: LINGO-1 and Neurodegeneration: Pathophysiologic Clues for Essential Tremor. Zhi-dong Zhou, et al. Tremor Other Hyperkinet Mov (N Y). 2012;2:tre-02-51-249-1. PMC3569903, F1
Pathway figure: Hypothetical mechanisms for LINGO-1 induced cerebellum Purkinje cell degeneration in ET
